Relations of Homo sapiens KRTAP12-4 in Comparative Toxicogenomics Database, through Pathway Commons

KRTAP12-4 is affected by Resveratrol [PMID 23557933]; benzo[a]pyrene [PMID 27901495]; pesticide [PMID 30248838].